Chorismate biosynthesis in Cereibacter sphaeroides (strain ATCC 17025 / ATH 2.4.3) (Rhodobacter sphaeroides)

Class: Metabolic intermediate biosynthesis

Sub-pathway: chorismate from D-erythrose 4-phosphate and phosphoenolpyruvate
Step 2 of 7: 3-dehydroquinate synthase, gene aroB (Rsph17025_1528), UniProt A4WSQ8, EC 4.2.3.4
  7-phospho-2-dehydro-3-deoxy-D-arabino-heptonate = 3-dehydroquinate + phosphate [RHEA:21968]
  Cofactors: Co(2+), Zn(2+), NAD(+)
  Location: Cytoplasm
  Function: Catalyzes the conversion of 3-deoxy-D-arabino-heptulosonate 7-phosphate (DAHP) to dehydroquinate (DHQ).
  Evidence for the pathway: by sequence model
Step 4 of 7: Shikimate dehydrogenase (NADP(+)), gene aroE (Rsph17025_2671), UniProt A4WVZ4, EC 1.1.1.25
  shikimate + NADP(+) = 3-dehydroshikimate + NADPH + H(+) [RHEA:17737]
  Evidence for the pathway: by sequence model
Step 7 of 7: Chorismate synthase, gene aroC (Rsph17025_2797), UniProt A4WWC0, EC 4.2.3.5
  5-O-(1-carboxyvinyl)-3-phosphoshikimate = chorismate + phosphate [RHEA:21020]
  Cofactors: FMNH2
  Function: Catalyzes the anti-1,4-elimination of the C-3 phosphate and the C-6 proR hydrogen from 5-enolpyruvylshikimate-3-phosphate (EPSP) to yield chorismate, which is the branch point compound that serves as the starting substrate for the three terminal pathways of aromatic amino acid biosynthesis. This reaction introduces a second double bond into the aromatic ring system.
  Evidence for the pathway: by sequence model
